Ortholog: pyrroline-5-carboxylate reductase
KEGG ortholog K00286
Symbol: proC
EC: 1.5.1.2

## Reactions catalysed
  L-Proline + NAD+ <=> (S)-1-Pyrroline-5-carboxylate + NADH + H+ (R01248)
  L-Proline + NADP+ <=> (S)-1-Pyrroline-5-carboxylate + NADPH + H+ (R01251)
  Hydroxyproline + NAD+ <=> L-1-Pyrroline-3-hydroxy-5-carboxylate + NADH + H+ (R03291)
  Hydroxyproline + NADP+ <=> L-1-Pyrroline-3-hydroxy-5-carboxylate + NADPH + H+ (R03293)

## Pathways
  Arginine and proline metabolism (map00330)
  Metabolic pathways (map01100)
  Biosynthesis of secondary metabolites (map01110)
  Biosynthesis of amino acids (map01230)

## Modules
  Proline biosynthesis, glutamate => proline (M00015)
  Proline metabolism (M00972)

## Diseases
  Cutis laxa (H00557)
  Geroderma osteodysplasticum (H00558)
  Hypomyelinating leukodystrophy (H00679)

## Functional classification
  Enzymes > 1. Oxidoreductases > 1.5  Acting on the CH-NH group of donors > 1.5.1  With NAD+ or NADP+ as acceptor > 1.5.1.2  pyrroline-5-carboxylate reductase

## Genes in model organisms
  Homo sapiens (human): PYCR2, PYCR1, PYCR3
  Mus musculus (house mouse): Pycr1, Pycr3, Pycr2
  Drosophila melanogaster (fruit fly): P5cr-2, P5cr
  Caenorhabditis elegans (nematode): pycr-4, pycr-1
  Saccharomyces cerevisiae (budding yeast): PRO3
  Arabidopsis thaliana (thale cress): P5CR
  Escherichia coli K-12 MG1655: proC
  Bacillus subtilis subsp. subtilis 168: proG, proH, proI
  Rattus norvegicus (rat): Pycr1, Pycr3, Pycr2
  Danio rerio (zebrafish): pycr1b, pycr1a, pycr3
  Schizosaccharomyces pombe (fission yeast): pro3
  Oryza sativa japonica (Japanese rice): 4325755
  Mycobacterium tuberculosis H37Rv: proC
  Pseudomonas aeruginosa PAO1: proC
  Synechocystis sp. PCC 6803: proC

## Cross-references
  COG: COG0345
  GO: 0004735

## References
  Deutch AH et al. Escherichia coli delta 1-pyrroline-5-carboxylate reductase: gene sequence, protein overproduction and purification. Nucleic Acids Res 10:7701-14 (1982) PMID:6296787
  Dougherty KM et al. Cloning human pyrroline-5-carboxylate reductase cDNA by complementation in Saccharomyces cerevisiae. J Biol Chem 267:871-5 (1992) PMID:1730675
